Angiotensin II Type 1 Receptor Blocker, Fimasartan, Reduces Vascular Smooth Muscle Cell Senescence by Inhibiting the CYR61 Signaling Pathway
Angiotensin II Type 1 Receptor Blocker, Fimasartan, Reduces Vascular Smooth Muscle Cell Senescence by Inhibiting the CYR61 Signaling Pathway. Inho Kim, et al. Korean Circ J. 2019 Jul;49(7):615-626. PMC6597448, F7

Ang II = angiotensin II; ARB = Ang II type 1 receptor blocker; CYR61 = cysteine-rich angiogenic protein 61; Fima = fimasartan; hCSMC = human coronary artery smooth muscle cell.

Text mining of the figure suggests these Homo sapiens genes: AIMP2, ANGPT2, VPS51, AGTR1, ATM, SLC33A1, PGR-AS1, MAPK3, MAPK1, MAPK11, MAPK12, MAPK13, MAPK14, MAPK8, MAPK9, MAPK10, CRK, GRAP2, AHSA1, POLDIP2, CCN1, TP53, TP63, TP73, CDKN2A, H3P10
